MNXR133880: thyroxine 5-deiodinase

Reaction: 3,3',5-triiodo-L-thyronine + Reduced acceptor = iodide + 3,3'-diiodothyronine + Acceptor
Not balanced or not checked.
Compounds:
- 3,3',5-triiodo-L-thyronine (MNXM1013; chebi:533015), C15H12I3NO4, charge 0, SMILES [NH3+][C@@H](CC1=CC(I)=C(OC2=CC=C(O)C(I)=C2)C(I)=C1)C(=O)[O-]
- Reduced acceptor (MNXM1102420; sabiorkM:3063)
- iodide (MNXM1371248; chebi:16382), I, charge -1, SMILES [I-]
- 3,3'-diiodothyronine (MNXM732210; chebi:35430), C15H13I2NO4, charge 0, SMILES NC(CC1=CC(I)=C(OC2=CC=C(O)C(I)=C2)C=C1)C(=O)O
- Acceptor (MNXM8975; keggC:C00028)
EC numbers: 1.21.99.3 (thyroxine 5-deiodinase)

The same reaction in each source database:
- SABIO-RK 9653: Reduced acceptor + Triiodothyronine = H+ + I- + Acceptor + 3,3'-Diiodothyronine
